Regulon: LexA regulon
Organism: Verminephrobacter eiseniae EF01-2
Source: RegPrecise 3
Regulator type: Transcription factor
Regulation mode: repressor
Size: 3 genes in 3 operons
Method: comparative genomics reconstruction; positions are relative to the first gene's start codon
Biological process: SOS response
Effector: DNA damage
Regulator family: LexA
Regulator locus tag: Veis_4912
Regulog: LexA - Comamonadaceae

Regulated operons:
- lexA. Sites: AACTGGTTAAAAATACAGCT at -75 (score 5.9); TACTGGATTGAAAAACAGTT at -56 (score 5.5). Genes: lexA (Veis_4912): SOS-response repressor and protease LexA (EC 3.4.21.88).
- recA. Site: TACTGTTCAAGCATCCAGCT at -47 (score 4.6). Genes: recA (Veis_0355): Recombinase A.
- parE. Site: AACTGTTTTTTTATCCAGCT at -52 (score 5). Genes: parE (Veis_1664): Topoisomerase IV subunit B (EC 5.99.1.-).
